WILLIAM_LFY_UP
Arabidopsis thaliana, PlantGSEA

Induced directly-14 genes are good candiDates for direct targets of LFY because they are induced directly (without protein synthesis) after LFY ctivation and are expressed at elevated levels in plants that constitutively overexpress LFY (Table 1 PubmedID:14736918)

The switch from vegetative to reproductive development in plants necessitates a switch in the developmental program of the descendents of the stem cells in the shoot apical meristem. Genetic and molecular investigations have demonstrated that the plant-specific transcription factor and meristem identity regulator LEAFY (LFY) controls this developmental transition by inducing expression of a second transcription factor, APETALA1, and by regulating the expression of additional, as yet unknown, genes. Here we show that the additional LFY targets include the APETALA1-related factor, CAULI-FLOWER, as well as three transcription factors and two putative signal transduction pathway components. These genes are up-regulated by LFY even when protein synthesis is inhibited and, hence, appear to be direct targets of LFY. Supporting this conclusion, cis-regulatory regions upstream of these genes are bound by LFY in vivo. The newly identified LFY targets likely initiate the transcriptional changes that are required for the switch from vegetative to reproductive development in Arabidopsis. The plant-specific LEAFY (LFY) protein is necessary and sufficient for the vital switch from vegetative to reproductive development in dicotyledonous plant species (1-9). LFY controls the production of the flowers, which are formed in lieu of secondary inflorescences from the flanks of the shoot apical meristem. Because LFY is required for all of the major features that differentiate flowers from inflorescence branches, it is referred to as a meristem identity gene. After initiating the meristem identity switch, LFY has a second role in the activation of the floral homeotic genes that specify the identity of organs in the flower (10). The two roles of LFY are separable genetically and molecularly (11, 12). LFY exerts its developmental effects by means of transcriptional regulation; LFY has been shown to be a transcription factor in vivo (13, 14). Despite the critical importance of this regulator, only three direct targets of LFY have been identified (13-15). Two of the targets, AGAMOUS and APETALA3, are floral homeotic genes that act directly downstream of LFY in flower morphogenesis. Only one known direct LFY target gene product, APETALA1 (AP1), acts in the meristem identity pathway (13). The ap1-1 mutation partly suppresses the LFY gain-of-function phenotype (9, 16), indicating that AP1 acts downstream of LFY in the floral transition, which culminates in flower formation. Posttranslational activation of a biologically active fusion protein between LFY and the rat glucocorticoid receptor (GR) hormone-binding domain demonstrates that LFY directly activates AP1 in the anlagen of the flower primordia in a protein synthesis-independent fashion (13). In addition, LFY binds to cis-regulatory elements that control AP1 expression (11). Thus, LFY regulates the transition to flower development, at least in part, by inducing AP1 expression in regions of the shoot apical meristem that give rise to flower primordia. LFY null mutations cause striking defects in the transition to reproductive development; lfy-6 plants, for example, produce a large number of secondary inflorescences until very late in development when defective flowers are formed (1-3). In contrast, the strongest available AP1 mutation has a much weaker effect on inflorescence morphology, implying that other LFY target genes must exist in the meristem identity pathway. AP1 acts as a floral homeotic gene in addition to its role as a meristem identity regulator (17, 18). The latter function does not depend on LFY, however, because lfy null mutants show strong AP1 expression in flowers from stage three onward (11, 13, 16, 19). The LFY-independent induction of AP1 expression makes it difficult to detect LFY-dependent induction of AP1 at the floral transition by using quantitative methods in entire inflorescences (13). To identify the additional unknown LFY targets that act at the transition to reproductive development together with AP1, it is, therefore, important to first identify a developmental stage at which quantitative induction of AP1 can be observed in response to LFY. Here we report that quantitative up-regulation of AP1 can be readily observed in 9-day-old seedlings. Using posttranslational activation of LFY-GR, we demonstrate that the closest AP1 homolog, CAULIFLOWER (CAL), is a direct LFY target at this stage in development and that cis-regulatory elements in the putative CAL promoter are bound by LFY. We used microarray analysis to identify direct targets of LFY and chromatin immunoprecipitation (ChIP) to demonstrate in vivo LFY binding to the putative promoter regions of these genes. The predicted function of the proteins encoded by these genes is consistent with their role in the meristem identity switch

Authors: Liming Lai and Xijin Ge
Collection: Literature

Genes (14):
- ACR7 (ACT domain repeat 7)
- AT3G52470 (Late embryogenesis abundant (LEA) hydroxyproline-rich glycoprotein family)
- AT5G60630 (uncharacterized protein)
- TLP8 (tubby like protein 8)
- bZIP (basic leucine-zipper 8)
- ASN1 (glutamine-dependent asparagine synthase 1)
- AT3G19390 (Granulin repeat cysteine protease family protein)
- HB51 (homeobox 51)
- AT4G14090 (UDP-Glycosyltransferase superfamily protein)
- SUS4 (sucrose synthase 4)
- BGLU15 (beta glucosidase 15)
- MYB17 (myb domain protein 17)
- AT5G49770 (Leucine-rich repeat protein kinase family protein)
- AT5G03230 (senescence regulator (Protein of unknown function, DUF584))
